Pathway figure: Cuproptosis by p53
Paper: Tackling cuproptosis: from metabolic rewiring to therapeutic exploitation in cancer. Qian Hao, et al. Cell Mol Immunol. 2026 Jan 27;23(3). PMC12949048, F2
Possible Homo sapiens genes, matched automatically to the figure's text: HSPA9, ATP7B, ATP7A, FES, ISCU, FXN, DLAT, FDXR, LIAS, SLC7A11, TIGAR, GLS2, LDHA, SLC1A3, SCO2, AIFM1

Caption: Regulation of cuproptosis by p53. p53 regulates cuproptosis possibly through multiple mechanisms. A recent study reveals that p53 enhances cuproptosis sensitivity in cancers via the circular RNA circFRMD4A. It binds to PKM2, blocking its tetramerization and glycolytic activity, thereby redirecting glucose flux to the TCA cycle to amplify mitochondrial respiration – a prerequisite for copper-induced toxicity. Beyond the experimentally validated circFRMD4A-PKM2 axis, p53 is proposed to regulate cuproptosis through different pathways. p53 suppresses glycolysis by inhibiting GLUTs and glycolytic enzymes (HK2, PFK1, LDHA), providing a key metabolic environment for sensitizing cuproptosis. Conversely, mutant p53 promotes glycolysis by activating HK2 and PKM2, potentially inducing cuproptosis resistance. p53 also amplifies mitochondrial oxidative capacity by upregulating GLS2, SLC1A3, SCO2, and AIFM1. Additionally, p53 modulates Fe-S cluster biogenesis via ISCU, FXN, FDXR, and HSPA9, which balances Fe-S stability and affects the lipoylation pathway. In redox regulation, p53 reduces GSH by suppressing SLC7A11 but activates TIGAR or NRF2 to mitigate copper toxicity, acting as a dual sensor to eliminate copper-overloaded cells or protect stressed cells with reversible damage
